gamma-glutamyl-beta-aminopropiononitrile (Saccharomyces cerevisiae): relations recorded in KEGG
The pairs below are inferred automatically from reactions and complexes. Any citations are for those, not for the pair itself.

gamma-glutamyl-beta-aminopropiononitrile is produced from L-glutamic acid; beta-aminopropionitrile.